Ortholog: frataxin
KEGG ortholog K19054
Symbol: FXN
EC: 1.16.3.1

Reactions catalysed:
* Oxygen + 4 Fe2+ + 4 H+ <=> 4 Fe3+ + 2 H2O (R00078)

Pathways:
* Porphyrin metabolism (map00860)

Diseases:
* Friedreich ataxia (H00067)

Functional classification:
* KEGG Orthology (KO) > Brite Hierarchies > Protein families: genetic information processing > Mitochondrial biogenesis
* Enzymes > 1. Oxidoreductases > 1.16  Oxidizing metal ions > 1.16.3  With oxygen as acceptor > 1.16.3.1  ferroxidase
* Mitochondrial biogenesis > Mitochondrial quality control factors > Regulator of mitochondrial biogenesis > Proteins involved in Fe-S cluster biogenesis

Genes in model organisms:
* Homo sapiens (human): FXN
* Mus musculus (house mouse): Fxn
* Drosophila melanogaster (fruit fly): fh
* Caenorhabditis elegans (nematode): frh-1
* Saccharomyces cerevisiae (budding yeast): YFH1
* Arabidopsis thaliana (thale cress): FH
* Rattus norvegicus (rat): Fxn
* Danio rerio (zebrafish): fxn
* Schizosaccharomyces pombe (fission yeast): fxn1
* Oryza sativa japonica (Japanese rice): 4327058

Cross-references:
* COG: COG1965
* GO: 0004322
* TC: 9.B.21.1

References:
* O'Neill HA et al. Assembly of human frataxin is a mechanism for detoxifying redox-active iron. Biochemistry 44:537-45 (2005) doi:10.1021/bi048459j
* Park S et al. Yeast frataxin sequentially chaperones and stores iron by coupling protein assembly with iron oxidation. J Biol Chem 278:31340-51 (2003) doi:10.1074/jbc.M303158200
